Markovian Models of Low and High Activity Levels of Cardiac Ryanodine Receptors (CellML model, repository ModelEngineering/ExplorerSB)

Publication: PMID 11371448

This CellML model represents the 'H1' Markovian model of the RyR channel activity. The model runs in both OpenCell and COR and the units are consistent. Unfortunately, there are no comparable figures in the published paper for a curation check of the CellML model results.
ABSTRACT: The modal gating behavior of single sheep cardiac sarcoplasmic reticulum (SR) Ca2+-release/ryanodine receptor (RyR) channels was assessed. We find that the gating of RyR channels spontaneously shifts between high (H) and low (L) levels of activity and inactive periods where no channel openings are detected (I). Moreover, we find that there is evidence for multiple gating modes within H activity, which we term H1 and H2 mode. Our results demonstrate that the underlying mechanisms regulating gating are similar in native and purified channels. Dwell-time distributions of L activity were best fitted by three open and five closed significant exponential components whereas dwell-time distributions of H1 activity were best fitted by two to three open and four closed significant exponential components. Increases in cytosolic [Ca2+] cause an increase in open probability (Po) within L activity and an increase in the probability of occurrence of H activity. Open lifetime distributions within L activity were Ca2+ independent whereas open lifetime distributions within H activity were Ca2+ dependent. This study is the first attempt to estimate RyR single-channel kinetic parameters from sequences of idealized dwell-times and to develop kinetic models of RyR gating using the criterion of maximum likelihood. We propose distinct kinetic schemes for L, H1, and H2 activity that describe the major features of sheep cardiac RyR channel gating at these levels of activity.
The original paper reference is cited below:
Markovian Models Of Low And High Activity Levels Of Cardiac Ryanodine Receptors, Elena Saftenku, Alan J. Williams and Rebecca Sitsapesan, 2001, Biophysical Journal, 80, 2727-2741. PubMed ID: 11371448

Component C1
  values: C1 = 0.1667
  d(C1)/dtime = C2C1 * C2 - C1C2 * Ca * C2
Component C2
  values: C2 = 0.1667
  d(C2)/dtime = C1C2 * C1 * Ca + C3C2 * C3 + O1C2 * O1 - (C2C1 * C2 + C2C3 * Ca * C2 + C2O1 * Ca * O1)
Component C3
  values: C3 = 0.1667
  d(C3)/dtime = O2C3 * O2 + C2C3 * Ca * C2 - (C3O2 * Ca * C3 + C3C2 * C3)
Component C4
  values: C4 = 0.1667
  d(C4)/dtime = O2C4 * O2 - C4O2 * C4
Component O1
  values: O1 = 0.1667
  d(O1)/dtime = C2O1 * C2 * Ca - O1C2 * O1
Component O2
  values: O2 = 0.1667
  d(O2)/dtime = C3O2 * Ca * C3 + C4O2 * C4 - (O2C3 * O2 + O2C4 * O2)
Component reaction_constants
  values: C1C2 = 3.26 second order rate constant, C2C1 = 116 first order rate constant, C2C3 = 0.66 second order rate constant, C3C2 = 163 first order rate constant, C2O1 = 7.86 second order rate constant, O1C2 = 1480 first order rate constant, O2C4 = 298 first order rate constant, C4O2 = 2390 first order rate constant, C3O2 = 7.77 second order rate constant, O2C3 = 330 first order rate constant, Ca = 50 micromolar